# (S)-carnitine 3-dehydrogenase
EC 1.1.1.254
Class: Oxidoreductases > Acting on the CH-OH group of donors > With NAD+ or NADP+ as acceptor
Systematic name: (S)-carnitine:NAD+ oxidoreductase

## Reaction
* (S)-carnitine + NAD+ = 3-dehydrocarnitine + NADH + H+

## Reactions in KEGG
* (S)-Carnitine + NAD+ <=> 3-Dehydrocarnitine + NADH + H+ (R01921)

## Substrates
* (S)-carnitine; NAD+

## Products
* 3-dehydrocarnitine; NADH; H+

## Comment
* Specific for the (S)-enantiomer of carnitine, i.e., the enantiomer of the substrate of EC 1.1.1.108 carnitine 3-dehydrogenase

## History
* EC 1.1.1.254 created 1999

## References
* Setyahadi S et al. Purification and properties of a new enzyme, D-carnitine dehydrogenase, from Agrobacterium sp. 525a. Biosci Biotechnol Biochem 61:1055-8 (1997) PMID:9214773
